3-methyl-2-oxobutanoic acid (Saccharomyces cerevisiae): relations recorded in KEGG
The pairs below are inferred automatically from reactions and complexes. Any citations are for those, not for the pair itself.

3-methyl-2-oxobutanoic acid is produced from 2,3-dihydroxy-3-methylbutanoic acid.